Mob2 (MGI:MGI:1919891)
Organism: Mus musculus
Type: Gene Ontology causal activity model

Annotated activities:
- Mob2 acts causally upstream of or within positive regulation of neuron projection development [PMID 21237165]
- Mob2 acts causally upstream of or within actin cytoskeleton organization [PMID 21237165]
- Mob2 acts causally upstream of or within positive regulation of protein phosphorylation [PMID 21237165]
Other statements:
- Mob2 (located in cytoplasm) [PMID 21237165]
- Mob2 (located in neuron projection terminus) [PMID 21237165]